Reaction: Tetracosapentaenoyl carnitine (MNXM9139) [side 1] = Tetracosapentaenoyl carnitine (MNXM9139) [side 2]
Mass and charge balanced. Transport between compartments.

The same reaction in each source database:
- BiGG: Tetracosapentaenoyl carnitine [mitochondrion] = Tetracosapentaenoyl carnitine [cytosol]
- VMH: tetracosapentaenoyl carnitine [cytosol] => tetracosapentaenoyl carnitine [mitochondrion]

Names: Transport into the mitochondria (carnitine)

Source identifiers: BiGG TETPENT3CRNt, VMH TETPENT3CRNt
MetaNetX MNXR104786
